ATP1A1: pathway-derived functional interactions
Reactome functional interaction network. Organism: Homo sapiens.

- ATP1A1 is acted on by [expression control] CREB1, NFIC, TFAP2A.
- ATP1A1 is functionally linked, without direction, to [same complex, same reaction] ATP1B1, ATP1B2, ATP1B3, FXYD1, FXYD2, FXYD3, FXYD4, FXYD6, FXYD7.
- ATP1A1 is functionally linked, without direction, to [same reaction] ATP1A2, ATP1A3, ATP1A4.